The Human Coronavirus ns12.9 Viroporin (ns12.9) Family (TC 1.A.49)
============================================================

Transporter Classification Database family. Class 1: Channels/Pores; subclass 1.A: α-Type Channels.

The ns12.9 protein is a transmembrane protein that forms ion channels in both Xenopus oocytes and yeast through homo-oligomerization. HCoV-OC43-Δns12.9 was 10-fold less virulent than the wild type virus. Exogenous ns12.9 and heterologous viroporins with ion channel activity could compensate for the loss of ns12.9, indicating that the ion channel activity of ns12.9 is necessary for the production of infectious virions. Systematic dissection of single-cycle replication revealed that the ns12.9 protein had no measurable effect on virus entry, subgenomic messenger RNA (sgmRNA) synthesis and protein expression. The deletion mutant was less efficient in virion morphogenesis than the wild type and reduced viral replication, inflammatory response and virulence (Zhang et al. 2015). Thus, ns12.9 is a viroporin involved in virion morphogenesis and the pathogenesis. All members of this family have C-terminal putative amphipathic helices that could be transmembrane, but no strongly hydrophobic TMSs. Drugs and drug targets that are relevant to Covid-19 treatment have been reviewed (Ayele et al. 2021).